Thermodynamics of the reactions of mannitol-1-phosphate 5-dehydrogenase (EC 1.1.1.17), NIST TECRDB

D-mannitol-1-phosphate(aq) + NAD(ox)(aq) = D-fructose 6-phosphate(aq) + NAD(red)(aq)
  64ZAN/BAC Method: spectrophotometry.
  - K' 1, T 298.15 K, pH 8, rating B
  - K' 1.1, T 298.15 K, pH 7.4, rating B
D-mannitol-1-phosphate(aq) + NAD(ox)(aq) = D-fructose 6-phosphate(aq) + NAD(red)(aq)
  81KIS/NIE Method: spectrophotometry.
  - K' 0.79, T 298.15 K, pH 9, rating B
D-mannitol 1-phosphate(aq) + NAD(aq) = D-fructose 6-phosphate(aq) + NADH(aq)
  Wolff J.B.; Kaplan N.O.; J. Biol. Chem.; 218 849 (1956). Method: chemical analysis and spectrophotometry.
  - K' 0.0049, T 296.15 K, pH 7, rating C
D-mannitol 1-phosphate(aq) + NAD(aq) = D-fructose 6-phosphate(aq) + NADH(aq)
  Wolff J.B.; Kaplan N.O.; Methods Enzymol.; 1 346 (1955). Method: spectrophotometry. Buffer: phosphate (0.1 mol dm-3) or bicarbonate (0.1 mol dm-3).
  - K' 0.005, T 298.15 K, pH 7, rating C